# ethanolamine ammonia-lyase

Organism: Escherichia coli K-12

## Subunits
Ethanolamine ammonia-lyase heavy chain (eutB, UniProt P0AEJ6), 6 copies, EC 4.3.1.7. Involved in catalytic activity. Ethanolamine = acetaldehyde + NH(3).
Ethanolamine ammonia-lyase light chain (eutC, UniProt P19636), 6 copies, EC 4.3.1.7. Involved in ethanolamine ammonia-lyase activity. Ethanolamine = acetaldehyde + NH(3).

## Reactions catalysed
Ethanolamine => Ammonium + Acetaldehyde